Relations of Homo sapiens EIF1P3 in Comparative Toxicogenomics Database, through Pathway Commons

EIF1P3 is affected by methylparaben [PMID 31745603].